# HTI-1
Type: synthetic organic

Targets:
- Plasmodium falciparum hexose transporter (pEC50 6.4; plasmodium falciparum dd2; SYBR Green I assay; PMID 32860739)
- Plasmodium falciparum hexose transporter [HT1] (pEC50 6.4; plasmodium falciparum 3d7; SYBR Green I assay; PMID 32860739)